Pathway figure: Mitochondria-associated signaling pathways regulating metabolic reprogramming in cancer-associated fibroblasts in colorectal cancer
Paper: Mitochondrial Metabolic Reprogramming in Colorectal Cancer-Associated Fibroblasts: An Up-to-Date Review. Ying Li, et al. Cancers (Basel). 2026 Jun;18(11). PMC13255925, F3
Candidate Homo sapiens genes, from OCR of the figure and alias matching: LDHA, TFAM, NRF1, CXCL12

Caption: Mitochondria-associated signaling pathways regulating metabolic reprogramming in cancer-associated fibroblasts in colorectal cancer. This schematic summarizes representative signaling networks activated in cancer-associated fibroblasts (CAFs) in response to tumor microenvironment (TME)–associated stresses. TGF-β/HIF-1α axis: Hypoxia and TGF-β signaling are associated with DRP1-mediated mitochondrial fission and HIF-1α stabilization, which facilitating the transcriptional activation of key glycolytic effectors, including the glucose transporter GLUT1 and the enzyme LDHA. YAP/TAZ pathway: CAFs sense extracellular matrix (ECM) stiffness through integrin signaling, leading to YAP/TAZ nuclear translocation and TEAD-dependent transcriptional programs linked to glycolytic regulation. ROS/NF-κB pathway: Mitochondrial dysfunction can increase reactive oxygen species (ROS) levels, which are associated with NF-κB activation and the expression of pro-inflammatory cytokines, including IL-6, IL-8, and CXCL12. AMPK/PGC-1α pathway: This pathway functions as a metabolic rheostat that supports mitochondrial biogenesis and cellular homeostasis under metabolic stress. PI3K/AKT/mTOR axis: The constitutive activation of mTORC1 correlates with suppressed mitophagic flux, leading to the intracellular buildup of compromised mitochondria. Metabolic symbiosis: CAFs facilitate the efflux of lactate and pyruvate through MCT4, which are subsequently internalized by CRC cells via MCT1 to fuel mitochondrial oxidative phosphorylation (OXPHOS). Created in BioRender. Jeon, J. (2026) https://BioRender.com/3yxj06a (accessd on 4 May 2026). Abbreviations: CAF, cancer-associated fibroblast; CRC, colorectal cancer; ECM, extracellular matrix; RTK, receptor tyrosine kinase; PI3K, phosphoinositide 3-kinase; AKT, protein kinase B; mTORC1, mechanistic target of rapamycin complex 1; AMPK, AMP-activated protein kinase; HIF-1α, hypoxia-inducible factor 1-alpha; TGF-β, transforming growth factor-beta; DRP1, dynamin-related protein 1; YAP, Yes-associated protein; TAZ, transcriptional co-activator with PDZ-binding motif; TEAD, TEA domain transcription factor; NF-κB, nuclear factor kappa B; ROS, reactive oxygen species; GLUT1, glucose transporter 1; LDHA, lactate dehydrogenase A; TFAM, mitochondrial transcription factor A; NRF1, nuclear respiratory factor 1; PGC-1α, peroxisome proliferator-activated receptor gamma coactivator 1-alpha; MCT1, monocarboxylate transporter 1; MCT4, monocarboxylate transporter 4; IL-6, interleukin-6; IL-8, interleukin-8; CXCL12, C-X-C motif chemokine ligand 12
